Relations of Homo sapiens SLC19A1 in Recon X, through Pathway Commons
These relations were computed from reaction records, so a cited paper may support only one of the underlying steps.

SLC19A1 catalyses a step that follows the step catalysed by ALDH1L1 [PMID 2733692, 11375437, 14770311]; ATIC [PMID 9378707, 11375437, 11948179, 14770311, 14966129]; DHFR [PMID 6504041, 11375437, 14770311]; GGH [PMID 2867095, 9614206, 11375437, 14770311]; HSD17B4 [PMID 1119805, 2383427, 11375437, 14770311]; MTHFD1 [PMID 11375437, 14770311]; MTR [PMID 8968736, 9013615, 11375437, 14770311]; RRM1 [PMID 1631094, 6882460, 11375437, 14770311, 15153070]; RRM2 [PMID 1631094, 6882460, 11375437, 14770311, 15153070]; RRM2B [PMID 1631094, 6882460, 11375437, 14770311, 15153070]; SHMT1 [PMID 8505317, 8611185, 9038835, 11375437, 14770311].
SLC19A1 catalyses a step that precedes the step catalysed by ATIC [PMID 9378707, 11375437, 11948179, 14770311, 14966129]; DHFR [PMID 6504041, 11375437, 14770311]; FPGS [PMID 1409616, 7852378, 8662720, 10347183, 10777604, 11375437 and 4 more]; FTCD [PMID 11375437, 12815595, 14770311]; HSD17B4 [PMID 1119805, 2383427, 11375437, 14770311]; MTHFD1 [PMID 11375437, 14770311]; MTHFS [PMID 11375437, 12764149, 14770311]; MTR [PMID 7852378, 8968736, 8968737, 9013615, 10347183, 11375437 and 3 more]; RRM1 [PMID 1631094, 6882460, 11375437, 14770311, 15153070]; RRM2 [PMID 1631094, 6882460, 11375437, 14770311, 15153070]; RRM2B [PMID 1631094, 6882460, 11375437, 14770311, 15153070]; SHMT1 [PMID 8505317, 8611185, 9038835, 11375437, 14770311].
SLC19A1 controls transport of the chemical (6S)-5,6,7,8-tetrahydrofolate(2-) [PMID 11375437, 14770311]; (6S)-5-formyltetrahydrofolate(2-) [PMID 11375437, 14770311]; 5-methyltetrahydrofolic acid [PMID 11375437, 14770311]; Folate [PMID 11375437, 14770311]; thiamine(1+) monophosphate(2-) [PMID 10542220, 14770311]; thiamine(1+) triphosphate(4-) [PMID 10542220, 14770311].